POLR3C: pathway-derived functional interactions
Reactome functional interaction network. Organism: Homo sapiens.

POLR3C is acted on by [activation] NFIA, NFIB, NFIC, NFIX, SSB.
POLR3C is functionally linked, without direction, to [same complex, shared input] BDP1, BRF1, BRF2, GTF3A, GTF3C1, GTF3C2, GTF3C3, GTF3C4, GTF3C5, GTF3C6, POU2F1, SNAPC1, SNAPC2, SNAPC3, SNAPC4, SNAPC5, TBP, ZNF143.
POLR3C is functionally linked, without direction, to [same complex] CRCP, POLR1C, POLR1D, POLR2E, POLR2F, POLR2H, POLR2K, POLR2L, POLR3A, POLR3B, POLR3D, POLR3E, POLR3F, POLR3G, POLR3GL, POLR3H, POLR3K.